cd40l signaling pathway
Signed pathway graph from BioCarta. Organism: Homo sapiens.

- CD40/CD40L is a complex of CD40, CD40LG
- I-kappa-B-alpha/RELA/p50/ubiquitin promotes (+) protein ubiquitination (process)
- NF-kappa-B/I-kappa-B-alpha promotes (+) protein ubiquitination (process)
- TNFAIP3 suppresses (-) protein ubiquitination (process)
- CD40/CD40L/TRAF3/TRAF6 is a complex of TRAF6, TRAF3, CD40/CD40L
- CD40/CD40L/TRAF3/TRAF6 activates or gives rise to (+) MAP3K1; MAP4K4
- MAP4K4 activates or gives rise to (+) NF-kappa-B activators
- MAP3K1 activates or gives rise to (+) NF-kappa-B activators
- NF-kappa-B activators promotes (+) protein ubiquitination (process)

Genes (8): CD40, CD40LG, MAP3K1, MAP4K4, RELA, TNFAIP3, TRAF3, TRAF6